Reaction: beta-D-glucose + (2-hydroxyphenyl)methyl 1-hydroxy-6-oxocyclohex-2-ene-1-carboxylate = salicortin + H2O
Mass and charge balanced.
Compounds:
- beta-D-glucose (MNXM1364060; chebi:15903), C6H12O6, charge 0, SMILES OC[C@H]1O[C@@H](O)[C@H](O)[C@@H](O)[C@@H]1O
- (2-hydroxyphenyl)methyl 1-hydroxy-6-oxocyclohex-2-ene-1-carboxylate (MNXM9101; metacycM:CPD-13174), C14H14O5, charge 0, SMILES O=C1CCC=CC1(O)C(=O)OCC1=CC=CC=C1O
- salicortin (MNXM732549; metacycM:CPD-13173), C20H24O10, charge 0, SMILES O=C1CCC=CC1(O)C(=O)OCC1=CC=CC=C1O[C@@H]1O[C@H](CO)[C@@H](O)[C@H](O)[C@H]1O
- H2O (WATER; mnx:WATER), H2O, charge 0, SMILES [H]O[H]

The same reaction in each source database:
- ModelSEED: beta-D-Glucose + 2-cyclohexene-1-carboxylic acid, 1-hydroxy-6-oxo-, (2-hydroxyphenyl)methyl ester = H2O + beta-D-glucopyranoside, 2-[[[(1-hydroxy-6-oxo-2-cyclohexen-1-yl)carbonyl]oxy]methyl]phenyl

Names: RXN-12250.c.metaexp.GLC

Source identifiers: ModelSEED rxn37150
MetaNetX MNXR182206
